EC 3.4.23.16: HIV-1 retropepsin (BRENDA) (part 11 of 19)
Reaction: specific for a P1 residue that is hydrophobic, and P1' variable, but often Pro

Ki (continued):
- 0.00000338 mM for (5S)-N-[(2S,3R)-4-[(1,3-benzothiazol-6-ylsulfonyl)(2-methylpropyl)amino]-3-hydroxy-1-phenylbutan-2-yl]-2-oxo-3-[3-(trifluoromethoxy)phenyl]-1,3-oxazolidine-5-carboxamide (mutant enzyme L10I/L63P/A71V/G73S/I84V/L90M, in 0.1 M sodium acetate, 1 M sodium chloride, 1 mM EDTA, 1 mM dithiothreitol, 2% (v/v) DMSO, and 1 mg/ml bovine serum albumin, at pH 4.7 and 22°C); Human immunodeficiency virus 1 [Ali 2010]
- 0.0000034 mM for (5S)-3-(3-acetylphenyl)-N-[(2S,3R)-3-hydroxy-4-[[(4-methoxyphenyl)sulfonyl](2-methylpropyl)amino]-1-phenylbutan-2-yl]-2-oxo-1,3-oxazolidine-5-carboxamide (L10I/L63P/A71V/G73S/I84V/L90M mutant protein); Human immunodeficiency virus 1 [Nalam 2010]
- 0.0000035 mM for (5S)-3-(3-acetylphenyl)-N-[(2S,3R)-4-[(1,3-benzodioxol-5-ylsulfonyl)(2-methylpropyl)amino]-3-hydroxy-1-phenylbutan-2-yl]-2-oxo-1,3-oxazolidine-5-carboxamide (L10I/L63P/A71V/G73S/I84V/L90M mutant protein); Human immunodeficiency virus 1 [Nalam 2010]
- 0.0000035 mM for (5S)-N-[(2S,3R)-4-[(1,3-benzothiazol-6-ylsulfonyl)(2-methylpropyl)amino]-3-hydroxy-1-phenylbutan-2-yl]-3-(2,4-difluorophenyl)-2-oxo-1,3-oxazolidine-5-carboxamide (mutant enzyme L10I/L63P/A71V/G73S/I84V/L90M, in 0.1 M sodium acetate, 1 M sodium chloride, 1 mM EDTA, 1 mM dithiothreitol, 2% (v/v) DMSO, and 1 mg/ml bovine serum albumin, at pH 4.7 and 22°C); Human immunodeficiency virus 1 [Ali 2010]
- 0.0000035 mM for amprenavir (mutant enzyme V32I/I47V/V82I, at pH 5.8 and 28°C); Human immunodeficiency virus 1 [Gerlits 2017]
- 0.0000035 mM for N-[(2S,3R)-3-hydroxy-4-[[(4-methoxyphenyl)sulfonyl][(2S)-2-methylbutyl]amino]-1-phenylbutan-2-yl]-4-oxohexanamide (L10I/G48V/I54V/L63P/V82A mutant protein); Human immunodeficiency virus 1 [Nalam 2010]
- 0.0000035 mM for nelfinavir (D30N/L63P/N88D mutant protein); Human immunodeficiency virus 1 [Nalam 2010]
- 0.0000035 mM for R-V-L-r-F-E-A-Nle (pH 5.0, 25°C, mutant L24I); Human immunodeficiency virus 1 [Liu 2005]
- 0.00000368 mM for methyl [3-[(5S)-5-([(2S,3R)-4-[(1,3-benzodioxol-5-ylsulfonyl)(2-methylpropyl)amino]-3-hydroxy-1-phenylbutan-2-yl]carbamoyl)-2-oxo-1,3-oxazolidin-3-yl]phenyl]carbamate (mutant enzyme L10I/L63P/A71V/G73S/I84V/L90M, in 0.1 M sodium acetate, 1 M sodium chloride, 1 mM EDTA, 1 mM dithiothreitol, 2% (v/v) DMSO, and 1 mg/ml bovine serum albumin, at pH 4.7 and 22°C); Human immunodeficiency virus 1 [Ali 2010]
- 0.00000389 mM for (5S)-3-[3-(acetylamino)phenyl]-N-[(2S,3R)-3-hydroxy-4-[[(4-methoxyphenyl)sulfonyl](2-methylpropyl)amino]-1-phenylbutan-2-yl]-2-oxo-1,3-oxazolidine-5-carboxamide (mutant enzyme L10I/L63P/A71V/G73S/I84V/L90M, in 0.1 M sodium acetate, 1 M sodium chloride, 1 mM EDTA, 1 mM dithiothreitol, 2% (v/v) DMSO, and 1 mg/ml bovine serum albumin, at pH 4.7 and 22°C); Human immunodeficiency virus 1 [Ali 2010]
- 0.0000039 mM for indinavir; Human immunodeficiency virus 1 [Blackburn 2009]
- 0.000004 mM for 2-[2-[5-[2-(2-amino-propionylamino)-propionylamino]-4-hydroxy-6-phenyl-hexanoylamino]-3-methyl-butyrylamino]-3-methyl-butyric acid methyl ester; Human immunodeficiency virus 1 [Ringe 1994]
- 0.0000041 mM for tert-butoxycarbonyl-Phe-psi[CH2CH2NH]-Phe-Glu-Phe-NH2 (mutant A71V/V82T/I84V enzyme); Human immunodeficiency virus 1 [Skalova 2006]
- 0.00000416 mM for (5S)-N-[(2S,3R)-4-[(1,3-benzodioxol-5-ylsulfonyl)(2-methylpropyl)amino]-3-hydroxy-1-phenylbutan-2-yl]-3-[3-(methylsulfonyl)phenyl]-2-oxo-1,3-oxazolidine-5-carboxamide (mutant enzyme L10I/L63P/A71V/G73S/I84V/L90M, in 0.1 M sodium acetate, 1 M sodium chloride, 1 mM EDTA, 1 mM dithiothreitol, 2% (v/v) DMSO, and 1 mg/ml bovine serum albumin, at pH 4.7 and 22°C); Human immunodeficiency virus 1 [Ali 2010]
- 0.0000042 mM for (5S)-N-[(2S,3R)-3-hydroxy-4-[[(4-methoxyphenyl)sulfonyl](2-methylpropyl)amino]-1-phenylbutan-2-yl]-2-oxo-3-[3-(trifluoromethyl)phenyl]-1,3-oxazolidine-5-carboxamide (I50V/A71V mutant protein); Human immunodeficiency virus 1 [Nalam 2010]
- 0.0000042 mM for N-[(1S,2R)-1-benzyl-2-hydroxy-3-[[(4-methoxyphenyl)sulfonyl](pentyl)amino]propyl]-4-oxohexanamide; Human immunodeficiency virus 1 [Altman 2008a]
- 0.0000043 mM for 4,7-dibenzyl-1,3-bis(cyclopentylmethyl)-5,6-dihydroxy-1,3-diazepan-2-one; Human immunodeficiency virus 1 [Khedkar 2010]
- 0.00000436 mM for (5S)-N-[(2S,3R)-4-[(1,3-benzodioxol-5-ylsulfonyl)(2-methylpropyl)amino]-3-hydroxy-1-phenylbutan-2-yl]-2-oxo-3-[2-(trifluoromethyl)phenyl]-1,3-oxazolidine-5-carboxamide (mutant enzyme L10I/L63P/A71V/G73S/I84V/L90M, in 0.1 M sodium acetate, 1 M sodium chloride, 1 mM EDTA, 1 mM dithiothreitol, 2% (v/v) DMSO, and 1 mg/ml bovine serum albumin, at pH 4.7 and 22°C); Human immunodeficiency virus 1 [Ali 2010]
- 0.00000444 mM for methyl [3-[(5S)-5-[[(2S,3R)-3-hydroxy-4-[[(4-methoxyphenyl)sulfonyl](2-methylpropyl)amino]-1-phenylbutan-2-yl]carbamoyl]-2-oxo-1,3-oxazolidin-3-yl]phenyl]carbamate (mutant enzyme L10I/L63P/A71V/G73S/I84V/L90M, in 0.1 M sodium acetate, 1 M sodium chloride, 1 mM EDTA, 1 mM dithiothreitol, 2% (v/v) DMSO, and 1 mg/ml bovine serum albumin, at pH 4.7 and 22°C); Human immunodeficiency virus 1 [Ali 2010]
- 0.0000045 mM for (2S,4S)-2-[(1R)-2-(benzylamino)-2-oxo-1-[(phenylacetyl)amino]ethyl]-N-[(1S)-1-hydroxy-2-phenylethyl]-5,5-dimethyl-1,3-thiazolidine-4-carboxamide; Human immunodeficiency virus 1 [Gohda 2006]
- 0.0000045 mM for A-74704; Human immunodeficiency virus 1 [Ringe 1994]
- 0.00000457 mM for (5S)-N-[(2S,3R)-3-hydroxy-4-[[[4-(hydroxymethyl)phenyl]sulfonyl](2-methylpropyl)amino]-1-phenylbutan-2-yl]-2-oxo-3-[2-(trifluoromethyl)phenyl]-1,3-oxazolidine-5-carboxamide (mutant enzyme L10I/L63P/A71V/G73S/I84V/L90M, in 0.1 M sodium acetate, 1 M sodium chloride, 1 mM EDTA, 1 mM dithiothreitol, 2% (v/v) DMSO, and 1 mg/ml bovine serum albumin, at pH 4.7 and 22°C); Human immunodeficiency virus 1 [Ali 2010]
- 0.0000046 mM for 4,7-dibenzyl-1,3-dihexyl-5,6-dihydroxy-1,3-diazepan-2-one; Human immunodeficiency virus 1 [Khedkar 2010]
- 0.00000476 mM for (5S)-3-[3-(acetylamino)phenyl]-N-[(2S,3R)-4-[(1,3-benzodioxol-5-ylsulfonyl)(2-methylpropyl)amino]-3-hydroxy-1-phenylbutan-2-yl]-2-oxo-1,3-oxazolidine-5-carboxamide (mutant enzyme L10I/L63P/A71V/G73S/I84V/L90M, in 0.1 M sodium acetate, 1 M sodium chloride, 1 mM EDTA, 1 mM dithiothreitol, 2% (v/v) DMSO, and 1 mg/ml bovine serum albumin, at pH 4.7 and 22°C); Human immunodeficiency virus 1 [Ali 2010]
- 0.000005 mM for (2S)-N-[(2S,3R)-4-[(1,3-benzothiazol-6-ylsulfonyl)[(2S)-2-methylbutyl]amino]-3-hydroxy-1-phenylbutan-2-yl]-2-hydroxy-3-methylbutanamide (L10I/L63P/A71V/G73S/I84V/L90M mutant protein); Human immunodeficiency virus 1 [Nalam 2010]
- 0.000005 mM for methyl [(2S)-1-[2-[(2S)-2-benzyl-2-hydroxy-3-[[(1S,2R)-2-hydroxy-2,3-dihydro-1H-inden-1-yl]amino]-3-oxopropyl]-2-[4-(pyridin-3-yl)benzyl]hydrazinyl]-3,3-dimethyl-1-oxobutan-2-yl]carbamate (wild-type protein); Human immunodeficiency virus 1 [Mahalingam 2010]
- 0.000005 mM for saquinavir (mutant I54V, pH 5.6, 26°C); Human immunodeficiency virus 1 [Liu 2008]
- 0.00000518 mM for (5S)-N-[(2S,3R)-4-[(1,3-benzothiazol-6-ylsulfonyl)(2-methylpropyl)amino]-3-hydroxy-1-phenylbutan-2-yl]-3-(3,4-difluorophenyl)-2-oxo-1,3-oxazolidine-5-carboxamide (mutant enzyme L10I/L63P/A71V/G73S/I84V/L90M, in 0.1 M sodium acetate, 1 M sodium chloride, 1 mM EDTA, 1 mM dithiothreitol, 2% (v/v) DMSO, and 1 mg/ml bovine serum albumin, at pH 4.7 and 22°C); Human immunodeficiency virus 1 [Ali 2010]
- 0.0000052 mM for 4,7-dibenzyl-1,3-bis(4-chlorobenzyl)-5,6-dihydroxy-1,3-diazepan-2-one; Human immunodeficiency virus 1 [Khedkar 2010]
- 0.0000052 mM for 4,7-dibenzyl-5,6-dihydroxy-1,3-di(prop-2-en-1-yl)-1,3-diazepan-2-one; Human immunodeficiency virus 1 [Khedkar 2010]
- 0.0000052 mM for Ac-His-Gly-Trp-Ile-PSI[N-CH(CH2(CH3)2)-CH(OH)-CH2-CH2-C(O)]-Glu-His-Gly-Asp-NH2; Human immunodeficiency virus 1 [Ringe 1994]
- 0.0000053 mM for (4aS,7aR)-hexahydro-2H-furo[3,4-b]pyran-4-yl [(2S,3R)-3-hydroxy-4-{[(4-methoxyphenyl)sulfonyl](2-methylpropyl)amino}-1-phenylbutan-2-yl]carbamate (pH and temperature not specified in the publication); Human immunodeficiency virus 1 [Ghosh 2011]
- 0.0000053 mM for N-[(2S,3R)-3-hydroxy-4-[[(4-methoxyphenyl)sulfonyl][(2S)-2-methylbutyl]amino]-1-phenylbutan-2-yl]-4-oxohexanamide (I50V/A71V mutant protein); Human immunodeficiency virus 1 [Nalam 2010]
- 0.0000054 mM for (5S)-N-[(2S,3R)-3-hydroxy-4-[[(4-methoxyphenyl)sulfonyl](2-methylpropyl)amino]-1-phenylbutan-2-yl]-3-(3-nitrophenyl)-2-oxo-1,3-oxazolidine-5-carboxamide (mutant enzyme L10I/L63P/A71V/G73S/I84V/L90M, in 0.1 M sodium acetate, 1 M sodium chloride, 1 mM EDTA, 1 mM dithiothreitol, 2% (v/v) DMSO, and 1 mg/ml bovine serum albumin, at pH 4.7 and 22°C); Human immunodeficiency virus 1 [Ali 2010]
- 0.0000055 mM for (5S)-N-[(2S,3R)-4-[(1,3-benzodioxol-5-ylsulfonyl)(2-methylpropyl)amino]-3-hydroxy-1-phenylbutan-2-yl]-2-oxo-3-phenyl-1,3-oxazolidine-5-carboxamide (mutant enzyme L10I/L63P/A71V/G73S/I84V/L90M, in 0.1 M sodium acetate, 1 M sodium chloride, 1 mM EDTA, 1 mM dithiothreitol, 2% (v/v) DMSO, and 1 mg/ml bovine serum albumin, at pH 4.7 and 22°C); Human immunodeficiency virus 1 [Ali 2010]
- 0.0000056 mM for AG1776 (pH 4.7, 37°C, recombinant V6 mutant M46I/I54V/I84V); Human immunodeficiency virus 1 [Clemente 2004]
- 0.00000565 mM for (5S)-N-[(2S,3R)-3-hydroxy-4-[[(4-methoxyphenyl)sulfonyl](2-methylpropyl)amino]-1-phenylbutan-2-yl]-3-(2-hydroxyphenyl)-2-oxo-1,3-oxazolidine-5-carboxamide (wild type enzyme, in 0.1 M sodium acetate, 1 M sodium chloride, 1 mM EDTA, 1 mM dithiothreitol, 2% (v/v) DMSO, and 1 mg/ml bovine serum albumin, at pH 4.7 and 22°C); Human immunodeficiency virus 1 [Ali 2010]
- 0.00000571 mM for (5S)-N-[(2S,3R)-4-[[(4-aminophenyl)sulfonyl](2-methylpropyl)amino]-3-hydroxy-1-phenylbutan-2-yl]-2-oxo-3-[2-(trifluoromethyl)phenyl]-1,3-oxazolidine-5-carboxamide (mutant enzyme L10I/L63P/A71V/G73S/I84V/L90M, in 0.1 M sodium acetate, 1 M sodium chloride, 1 mM EDTA, 1 mM dithiothreitol, 2% (v/v) DMSO, and 1 mg/ml bovine serum albumin, at pH 4.7 and 22°C); Human immunodeficiency virus 1 [Ali 2010]
- 0.0000058 mM for 4,7-dibenzyl-5,6-dihydroxy-1,3-bis(4-methylbenzyl)-1,3-diazepan-2-one; Human immunodeficiency virus 1 [Khedkar 2010]
- 0.000006 mM for (2S,3S,4S,5S)-2,5-bis[N-[N-[[N-methyl-N-(2-pyridinylmethyl)amino]carbonyl]valinyl] amino]-1,6-dicyclohexylhexane-3,4-diol (native enzyme); Human immunodeficiency virus 1 [Clemente 2008]
- 0.000006 mM for darunavir (mutant I54V, pH 5.6, 26°C); Human immunodeficiency virus 1 [Liu 2008]
- 0.0000061 mM for lopinavir (L10I/G48V/I54V/L63P/V82A mutant protein); Human immunodeficiency virus 1 [Nalam 2010]
- 0.00000648 mM for (5S)-N-[(2S,3R)-4-[(1,3-benzodioxol-5-ylsulfonyl)(2-methylpropyl)amino]-3-hydroxy-1-phenylbutan-2-yl]-3-(3-nitrophenyl)-2-oxo-1,3-oxazolidine-5-carboxamide (mutant enzyme L10I/L63P/A71V/G73S/I84V/L90M, in 0.1 M sodium acetate, 1 M sodium chloride, 1 mM EDTA, 1 mM dithiothreitol, 2% (v/v) DMSO, and 1 mg/ml bovine serum albumin, at pH 4.7 and 22°C); Human immunodeficiency virus 1 [Ali 2010]
- 0.0000065 mM for atazanavir (L63P/V82T/I84V mutant protein); Human immunodeficiency virus 1 [Mahalingam 2010]
- 0.0000065 mM for ritonavir (pH 4.7, 37°C, recombinant V6 mutant M46I); Human immunodeficiency virus 1 [Clemente 2004]
- 0.00000655 mM for (5S)-3-(3-aminophenyl)-N-[(2S,3R)-4-[(1,3-benzodioxol-5-ylsulfonyl)(2-methylpropyl)amino]-3-hydroxy-1-phenylbutan-2-yl]-2-oxo-1,3-oxazolidine-5-carboxamide (mutant enzyme L10I/L63P/A71V/G73S/I84V/L90M, in 0.1 M sodium acetate, 1 M sodium chloride, 1 mM EDTA, 1 mM dithiothreitol, 2% (v/v) DMSO, and 1 mg/ml bovine serum albumin, at pH 4.7 and 22°C); Human immunodeficiency virus 1 [Ali 2010]
- 0.000007 mM for N-[(2S,3R)-3-hydroxy-4-[[(4-methoxyphenyl)sulfonyl][(2S)-2-methylbutyl]amino]-1-phenylbutan-2-yl]-4-oxohexanamide (L10I/L63P/A71V/G73S/I84V/L90M mutant protein); Human immunodeficiency virus 1 [Nalam 2010]
- 0.000007 mM for U-71017 (pH 5.5, 30°C, wild-type enzyme); Human immunodeficiency virus 1 [Mildner 1994]
- 0.0000071 mM for 4,7-dibenzyl-5,6-dihydroxy-1,3-bis(3-methylbenzyl)-1,3-diazepan-2-one; Human immunodeficiency virus 1 [Khedkar 2010]
- 0.0000071 mM for 4,7-dibenzyl-5,6-dihydroxy-1,3-bis(4-methylpentyl)-1,3-diazepan-2-one; Human immunodeficiency virus 1 [Khedkar 2010]
- 0.0000072 mM for 4,7-dibenzyl-5,6-dihydroxy-1,3-bis(2-methylprop-2-en-1-yl)-1,3-diazepan-2-one; Human immunodeficiency virus 1 [Khedkar 2010]
- 0.00000736 mM for (5S)-N-[(2S,3R)-4-[[(4-aminophenyl)sulfonyl](2-methylpropyl)amino]-3-hydroxy-1-phenylbutan-2-yl]-3-(2-hydroxyphenyl)-2-oxo-1,3-oxazolidine-5-carboxamide (wild type enzyme, in 0.1 M sodium acetate, 1 M sodium chloride, 1 mM EDTA, 1 mM dithiothreitol, 2% (v/v) DMSO, and 1 mg/ml bovine serum albumin, at pH 4.7 and 22°C); Human immunodeficiency virus 1 [Ali 2010]
- 0.0000074 mM for (5S)-N-[(2S,3R)-3-hydroxy-4-[[(4-methoxyphenyl)sulfonyl](2-methylpropyl)amino]-1-phenylbutan-2-yl]-2-oxo-3-[3-(trifluoromethyl)phenyl]-1,3-oxazolidine-5-carboxamide (L10I/L63P/A71V/G73S/I84V/L90M mutant protein); Human immunodeficiency virus 1 [Nalam 2010]
- 0.00000749 mM for (5S)-N-[(2S,3R)-3-hydroxy-4-[[[4-(hydroxymethyl)phenyl]sulfonyl](2-methylpropyl)amino]-1-phenylbutan-2-yl]-2-oxo-3-[3-(trifluoromethoxy)phenyl]-1,3-oxazolidine-5-carboxamide (mutant enzyme L10I/L63P/A71V/G73S/I84V/L90M, in 0.1 M sodium acetate, 1 M sodium chloride, 1 mM EDTA, 1 mM dithiothreitol, 2% (v/v) DMSO, and 1 mg/ml bovine serum albumin, at pH 4.7 and 22°C); Human immunodeficiency virus 1 [Ali 2010]
- 0.0000077 mM for (5S)-N-[(2S,3R)-4-[(1,3-benzodioxol-5-ylsulfonyl)(2-methylpropyl)amino]-3-hydroxy-1-phenylbutan-2-yl]-2-oxo-3-[3-(trifluoromethyl)phenyl]-1,3-oxazolidine-5-carboxamide (L10I/L63P/A71V/G73S/I84V/L90M mutant protein); Human immunodeficiency virus 1 [Nalam 2010]
- 0.0000079 mM for 4,7-dibenzyl-5,6-dihydroxy-1,3-dipropyl-1,3-diazepan-2-one; Human immunodeficiency virus 1 [Khedkar 2010]
- 0.000008 mM for ((S)-1-(N'-(4-benzo[1,3]dioxol-5-yl-benzyl)-N'-[(S)-3-hydroxy-3-((1S,2R)-2-hydroxyindan-1-ylcarbamoyl)-4-phenyl-butyl]-hydrazinocarbonyl)-2,2-dimethyl-propyl)-carbamic acid methyl ester (wild-type protein); Human immunodeficiency virus 1 [Mahalingam 2010]
- 0.0000082 mM for ((S)-1-(N'-[(S)-3-hydroxy-3-((1S,2R)-2-hydroxy-indan-1-ylcarbamoyl)-4-phenyl-butyl]-N'-phenethyl-hydrazinocarbonyl)-2,2-dimethyl-propyl)-carbamic acid methyl ester (wild-type protein); Human immunodeficiency virus 1 [Mahalingam 2010]
- 0.000009 mM for (2S,3S,4S,5S)-2,5-bis[N-[N-[[N-methyl-N-(2-pyridinylmethyl)amino]carbonyl]valinyl] amino]-1,6-diphenylhexane-3,4-diol (mutant enzyme V82A); Human immunodeficiency virus 1 [Clemente 2008]
- 0.000009 mM for (3aR,7aR)-octahydro-1H-inden-4-yl [(2S,3R)-3-hydroxy-4-{[(4-methoxyphenyl)sulfonyl](2-methylpropyl)amino}-1-phenylbutan-2-yl]carbamate (pH and temperature not specified in the publication); Human immunodeficiency virus 1 [Ghosh 2011]
- 0.000009 mM for U-79213 (pH 5.5, 30°C, wild-type enzyme); Human immunodeficiency virus 1 [Mildner 1994]
- 0.0000094 mM for AG1776 (pH 4.7, 37°C, recombinant V6 mutant I54V/I84V); Human immunodeficiency virus 1 [Clemente 2004]
- 0.00000956 mM for (5S)-3-(4-fluorophenyl)-N-[(2S,3R)-3-hydroxy-4-[[[4-(hydroxymethyl)phenyl]sulfonyl](2-methylpropyl)amino]-1-phenylbutan-2-yl]-2-oxo-1,3-oxazolidine-5-carboxamide (mutant enzyme L10I/L63P/A71V/G73S/I84V/L90M, in 0.1 M sodium acetate, 1 M sodium chloride, 1 mM EDTA, 1 mM dithiothreitol, 2% (v/v) DMSO, and 1 mg/ml bovine serum albumin, at pH 4.7 and 22°C); Human immunodeficiency virus 1 [Ali 2010]
- 0.00000957 mM for (5S)-3-(4-fluorophenyl)-N-[(2S,3R)-3-hydroxy-4-[[(4-methoxyphenyl)sulfonyl](2-methylpropyl)amino]-1-phenylbutan-2-yl]-2-oxo-1,3-oxazolidine-5-carboxamide (mutant enzyme L10I/L63P/A71V/G73S/I84V/L90M, in 0.1 M sodium acetate, 1 M sodium chloride, 1 mM EDTA, 1 mM dithiothreitol, 2% (v/v) DMSO, and 1 mg/ml bovine serum albumin, at pH 4.7 and 22°C); Human immunodeficiency virus 1 [Ali 2010]
- 0.0000098 mM for 4,7-dibenzyl-5,6-dihydroxy-1,3-bis(pyridin-3-ylmethyl)-1,3-diazepan-2-one; Human immunodeficiency virus 1 [Khedkar 2010]
- 0.00000995 mM for (5S)-N-[(2S,3R)-4-[[(4-aminophenyl)sulfonyl](2-methylpropyl)amino]-3-hydroxy-1-phenylbutan-2-yl]-2-oxo-3-[3-(trifluoromethoxy)phenyl]-1,3-oxazolidine-5-carboxamide (mutant enzyme L10I/L63P/A71V/G73S/I84V/L90M, in 0.1 M sodium acetate, 1 M sodium chloride, 1 mM EDTA, 1 mM dithiothreitol, 2% (v/v) DMSO, and 1 mg/ml bovine serum albumin, at pH 4.7 and 22°C); Human immunodeficiency virus 1 [Ali 2010]
- 0.00001 mM for darunavir (mutant I50V, pH 5.6, 26°C); Human immunodeficiency virus 1 [Liu 2008]
- 0.00001015 mM for (5S)-N-[(2S,3R)-3-hydroxy-4-[[[4-(hydroxymethyl)phenyl]sulfonyl](2-methylpropyl)amino]-1-phenylbutan-2-yl]-2-oxo-3-[3-(trifluoromethyl)phenyl]-1,3-oxazolidine-5-carboxamide (mutant enzyme L10I/L63P/A71V/G73S/I84V/L90M, in 0.1 M sodium acetate, 1 M sodium chloride, 1 mM EDTA, 1 mM dithiothreitol, 2% (v/v) DMSO, and 1 mg/ml bovine serum albumin, at pH 4.7 and 22°C); Human immunodeficiency virus 1 [Ali 2010]
- 0.00001054 mM for (5S)-3-(2,4-difluorophenyl)-N-[(2S,3R)-3-hydroxy-4-[[(4-methoxyphenyl)sulfonyl](2-methylpropyl)amino]-1-phenylbutan-2-yl]-2-oxo-1,3-oxazolidine-5-carboxamide (mutant enzyme L10I/L63P/A71V/G73S/I84V/L90M, in 0.1 M sodium acetate, 1 M sodium chloride, 1 mM EDTA, 1 mM dithiothreitol, 2% (v/v) DMSO, and 1 mg/ml bovine serum albumin, at pH 4.7 and 22°C); Human immunodeficiency virus 1 [Ali 2010]
- 0.0000106 mM for (5S)-N-[(2S,3R)-4-[(1,3-benzodioxol-5-ylsulfonyl)(2-methylpropyl)amino]-3-hydroxy-1-phenylbutan-2-yl]-2-oxo-3-[3-(trifluoromethoxy)phenyl]-1,3-oxazolidine-5-carboxamide (mutant enzyme L10I/L63P/A71V/G73S/I84V/L90M, in 0.1 M sodium acetate, 1 M sodium chloride, 1 mM EDTA, 1 mM dithiothreitol, 2% (v/v) DMSO, and 1 mg/ml bovine serum albumin, at pH 4.7 and 22°C); Human immunodeficiency virus 1 [Ali 2010]
- 0.00001078 mM for (5S)-N-[(2S,3R)-4-[(1,3-benzodioxol-5-ylsulfonyl)(2-methylpropyl)amino]-3-hydroxy-1-phenylbutan-2-yl]-3-(4-fluorophenyl)-2-oxo-1,3-oxazolidine-5-carboxamide (mutant enzyme L10I/L63P/A71V/G73S/I84V/L90M, in 0.1 M sodium acetate, 1 M sodium chloride, 1 mM EDTA, 1 mM dithiothreitol, 2% (v/v) DMSO, and 1 mg/ml bovine serum albumin, at pH 4.7 and 22°C); Human immunodeficiency virus 1 [Ali 2010]
- 0.0000109 mM for ritonavir (pH 4.7, 37°C, recombinant V6 mutant I54V); Human immunodeficiency virus 1 [Clemente 2004]
- 0.000011 mM for U-71038 (pH 5.5, 30°C, wild-type enzyme); Human immunodeficiency virus 1 [Mildner 1994]
- 0.000012 mM for ((S)-1-[N'-biphenyl-4-ylmethyl-N'-[(S)-3-hydroxy-3-((1S,2R)-2-hydroxy-indan-1-ylcarbamoyl)-4-phenyl-butyl]-hydrazinocarbonyl]-2,2-dimethyl-propyl)-carbamic acid methyl ester (wild-type protein); Human immunodeficiency virus 1 [Mahalingam 2010]
- 0.000012 mM for (2S,3S,4S,5S)-2,5-bis[N-[N-[[N-methyl-N-(2-pyridinylmethyl)amino]carbonyl]valinyl] amino]-1,6-dicyclohexylhexane-3,4-diol (mutant enzyme V82A); Human immunodeficiency virus 1 [Clemente 2008]
- 0.000012 mM for 4,7-dibenzyl-5,6-dihydroxy-1,3-bis(3-methylbutyl)-1,3-diazepan-2-one; Human immunodeficiency virus 1 [Khedkar 2010]
- 0.0000122 mM for (4R,5S,6S,7S)-1,3-dibenzyl-5,6-dihydroxy-4,7-bis(phenoxymethyl)-1,3-diazepan-2-one; Human immunodeficiency virus 1 [Gohda 2006]
- 0.0000125 mM for (5S)-N-[(2S,3R)-4-[(1,3-benzodioxol-5-ylsulfonyl)(2-methylpropyl)amino]-3-hydroxy-1-phenylbutan-2-yl]-2-oxo-3-[3-(trifluoromethyl)phenyl]-1,3-oxazolidine-5-carboxamide (I50V/A71V mutant protein); Human immunodeficiency virus 1 [Nalam 2010]
- 0.000014 mM for (2S,3S,4S,5S)-2,5-bis[N-[N-[[N-methyl-N-(2-pyridinylmethyl)amino]carbonyl]valinyl] amino]-6-cyclohexyl-1-phenylhexane-3,4-diol (mutant enzyme V82A); Human immunodeficiency virus 1 [Clemente 2008]
- 0.000015 mM for nelfinavir (L10I/G48V/I54V/L63P/V82A mutant protein); Human immunodeficiency virus 1 [Nalam 2010]
- 0.000016 mM for ((S)-1-[N'-[(S)-3-Hydroxy-3-((1S,2R)-2-hydroxy-indan-1-ylcarbamoyl)-4-phenyl-butyl]-N'-(4-pyridin-2-yl-benzyl)-hydrazinocarbonyl]-2,2-dimethyl-propyl)-carbamic acid methyl ester (L63P/V82T/I84V mutant protein); Human immunodeficiency virus 1 [Mahalingam 2010]
- 0.000016 mM for ((S)-1-[N'-[(S)-3-hydroxy-3-((1S,2R)-2-hydroxy-indan-1-ylcarbamoyl)-4-phenyl-butyl]-N'-(4-pyridin-3-yl-benzyl)-hydrazinocarbonyl]-2,2-dimethyl-propyl)-carbamic acid methyl ester (L63P/V82T/I84V mutant protein); Human immunodeficiency virus 1 [Mahalingam 2010]
- 0.0000163 mM for (5S)-N-[(2S,3R)-3-hydroxy-4-[[(4-methoxyphenyl)sulfonyl](2-methylpropyl)amino]-1-phenylbutan-2-yl]-2-oxo-3-[3-(trifluoromethoxy)phenyl]-1,3-oxazolidine-5-carboxamide (mutant enzyme L10I/L63P/A71V/G73S/I84V/L90M, in 0.1 M sodium acetate, 1 M sodium chloride, 1 mM EDTA, 1 mM dithiothreitol, 2% (v/v) DMSO, and 1 mg/ml bovine serum albumin, at pH 4.7 and 22°C); Human immunodeficiency virus 1 [Ali 2010]
- 0.0000165 mM for ritonavir (pH 4.7, 37°C, recombinant V6 mutant I84V); Human immunodeficiency virus 1 [Clemente 2004]
- 0.000017 mM for ATBI (natural ATBI); Human immunodeficiency virus 1 [Vathipadiekal 2010]
- 0.000017 mM for nelfinavir (pH 4.7, 37°C, recombinant V6 wild-type enzyme); Human immunodeficiency virus 1 [Clemente 2004]
- 0.000017 mM for saquinavir (mutant G48V, pH 5.6, 26°C); Human immunodeficiency virus 1 [Liu 2008]
- 0.000018 mM for saquinavir (mutant I50V, pH 5.6, 26°C); Human immunodeficiency virus 1 [Liu 2008]
- 0.000018 mM for SB203386; Human immunodeficiency virus 1 [Swairjo 1998]
- 0.000018 mM for SKF 107457; Human immunodeficiency virus 1 [Ringe 1994]
- 0.000019 mM for nelfinavir (L10I/L63P/A71V/G73S/I84V/L90M mutant protein); Human immunodeficiency virus 1 [Nalam 2010]
- 0.000019 mM for tert-butyl N-[(1S,2R)-1-benzyl-2-hydroxy-3-[(4S)-7-methoxy-4-methyl-1,1-dioxo-1,3,4,5-tetrahydro-2H-1lambda6,2-benzothiazepin-2-yl]propyl]carbamate (in 50 mM sodium acetate, pH 5.5, 100 mM NaCl, 1 mg/ml bovine serum albumin, at 30°C); Human immunodeficiency virus 1 [Ganguly 2011]
- 0.0000191 mM for (3R,4S,5S,6S)-2,7-dibenzyl-3,6-bis(phenoxymethyl)-1,2,7-thiadiazepane-4,5-diol 1,1-dioxide; Human immunodeficiency virus 1 [Gohda 2006]
- 0.00002 mM for acetyl-pepstatin (pH 4.7, competitive versus YVSQNFPIVQNR); Human immunodeficiency virus 1 [Dunn 2004]
- 0.00002 mM for N2-[(2S,4S,5S)-5-(acetylamino)-6-cyclohexyl-4-hydroxy-2-(1-methylethyl)hexanoyl]-L-glutaminyl-L-argininamide; Human immunodeficiency virus 1 [Gohda 2006]
- 0.00002 mM for tert-butyl N-[(1R,2S)-1-benzyl-3-[(4S)-7-fluoro-4-methyl-1,1-dioxo-1,3,4,5-tetrahydro-2H-1lambda6,2-benzothiazepin-2-yl]-2-hydroxypropyl]carbamate (in 50 mM sodium acetate, pH 5.5, 100 mM NaCl, 1 mg/ml bovine serum albumin, at 30°C); Human immunodeficiency virus 1 [Ganguly 2011]
- 0.000021 mM for indinavir (L10I/L63P/A71V/G73S/I84V/L90M mutant protein); Human immunodeficiency virus 1 [Nalam 2010]
- 0.0000212 mM for (2S)-1-[(2S,4R)-4-benzyl-2-hydroxy-5-[[(2R,5S)-2-hydroxy-5-methylcyclopentyl]amino]-5-oxopentyl]-N-tert-butyl-4-(3-pyridin-3-ylpropanoyl)piperazine-2-carboxamide; Human immunodeficiency virus 1 [Gohda 2006]
- 0.000022 mM for 4,7-dibenzyl-5,6-dihydroxy-1,3-bis[3-(trifluoromethyl)benzyl]-1,3-diazepan-2-one; Human immunodeficiency virus 1 [Khedkar 2010]
- 0.000022 mM for 4,7-dibenzyl-5,6-dihydroxy-1,3-di(prop-2-yn-1-yl)-1,3-diazepan-2-one; Human immunodeficiency virus 1 [Khedkar 2010]
- 0.000022 mM for Ace-TINlerNleQR (mutant enzyme PRS17, at pH 5.6 and 37°C); Human immunodeficiency virus 1 [Agniswamy 2019]
- 0.000023 mM for nelfinavir (pH 4.7, 37°C, recombinant V6 mutant I54V); Human immunodeficiency virus 1 [Clemente 2004]
- 0.000024 mM for Ace-TINlerNleQR (mutant enzyme PRV82A, at pH 5.6 and 37°C); Human immunodeficiency virus 1 [Agniswamy 2019]
- 0.000024 mM for N-[(2S,3R)-4-[(cyclopropylmethyl)[(3-methoxyphenyl)sulfonyl]amino]-3-hydroxy-1-phenylbutan-2-yl]-N'-methylbutanediamide (wild-type protein); Human immunodeficiency virus 1 [Nalam 2010]
- 0.000024 mM for nelfinavir (pH 4.7, 37°C, recombinant V6 mutant I84V); Human immunodeficiency virus 1 [Clemente 2004]
- 0.000024 mM for R-V-L-r-F-E-A-Nle (mutant V82A enzyme); Human immunodeficiency virus 1 [Tie 2005]
- 0.000027 mM for 4,7-dibenzyl-1,3-bis(4-bromobenzyl)-5,6-dihydroxy-1,3-diazepan-2-one; Human immunodeficiency virus 1 [Khedkar 2010]
- 0.000027 mM for allyl N-[(1R,2S)-1-benzyl-2-hydroxy-3-[(4S)-4-methyl-1,1-dioxo-1,3,4,5-tetrahydro-2H-1lambda6,2-benzothiazepin-2-yl]propyl]carbamate (in 50 mM sodium acetate, pH 5.5, 100 mM NaCl, 1 mg/ml bovine serum albumin, at 30°C); Human immunodeficiency virus 1 [Ganguly 2011]
- 0.000027 mM for indinavir (pH 5.0, 25°C, mutant I50V); Human immunodeficiency virus 1 [Liu 2005]
- 0.000029 mM for N2-acetyl-N-[(2S,3R)-3-hydroxy-1-phenyl-4-[(thiophen-2-ylmethyl)[(2,4,5-trifluorophenyl)sulfonyl]amino]butan-2-yl]-L-alaninamide (D30N/L63P/N88D mutant protein); Human immunodeficiency virus 1 [Nalam 2010]
- 0.000029 mM for saquinavir (mutant V82F/I84V); Human immunodeficiency virus 1 [Mosebi 2008]
- 0.00003 mM for ((S)-1-[N'-(4-bromo-benzyl)-N'-[(S)-3-hydroxy-3-((1S,2R)-2-hydroxy-indan-1-ylcarbamoyl)-4-phenyl-butyl]-hydrazinocarbonyl]-2,2-dimethyl-propyl)-carbamic acid methyl ester (L63P/V82T/I84V mutant protein); Human immunodeficiency virus 1 [Mahalingam 2010]
- 0.00003 mM for 4,7-dibenzyl-5,6-dihydroxy-1,3-bis(5-methylhexyl)-1,3-diazepan-2-one; Human immunodeficiency virus 1 [Khedkar 2010]
- 0.000033 mM for N2-acetyl-N-[(1S,2R)-1-benzyl-2-hydroxy-3-[(thiophen-2-ylmethyl)[(2,4,5-trifluorophenyl)sulfonyl]amino]propyl]-L-alaninamide; Human immunodeficiency virus 1 [Altman 2008a]
- 0.000033 mM for N2-acetyl-N-[(2S,3R)-3-hydroxy-1-phenyl-4-[(thiophen-2-ylmethyl)[(2,4,5-trifluorophenyl)sulfonyl]amino]butan-2-yl]-L-alaninamide (wild-type protein); Human immunodeficiency virus 1 [Nalam 2010]
- 0.000033 mM for tert-butoxycarbonyl-Phe-psi[S-CH(OH)CH2NH]-Phe-Gln-Phe-NH2 (wild-type enzyme); Human immunodeficiency virus 1 [Skalova 2006]
- 0.000034 mM for 4,7-dibenzyl-1,3-bis(2-fluorobenzyl)-5,6-dihydroxy-1,3-diazepan-2-one; Human immunodeficiency virus 1 [Khedkar 2010]
- 0.000034 mM for ethyl N-[(1R,2S)-1-benzyl-2-hydroxy-3-[(4S)-4-methyl-1,1-dioxo-1,3,4,5-tetrahydro-2H-1lambda6,2-benzothiazepin-2-yl]propyl]carbamate (in 50 mM sodium acetate, pH 5.5, 100 mM NaCl, 1 mg/ml bovine serum albumin, at 30°C); Human immunodeficiency virus 1 [Ganguly 2011]
- 0.000034 mM for indinavir (L10I/G48V/I54V/L63P/V82A mutant protein); Human immunodeficiency virus 1 [Nalam 2010]
- 0.0000345 mM for ritonavir (pH 4.7, 37°C, recombinant V6 mutant M46I/I84V); Human immunodeficiency virus 1 [Clemente 2004]
- 0.000036 mM for 4,4'-[(3S,4S)-pyrrolidine-3,4-diylbis(benzylsulfamoyl)]dibenzamide (mutant I84V, pH 5.5); Human immunodeficiency virus 1 [Boettcher 2008]
- 0.000036 mM for 4,7-dibenzyl-1,3-bis(3,3-dimethylbutyl)-5,6-dihydroxy-1,3-diazepan-2-one; Human immunodeficiency virus 1 [Khedkar 2010]
- 0.000036 mM for darunavir (mutant G48V, pH 5.6, 26°C); Human immunodeficiency virus 1 [Liu 2008]
- 0.000037 mM for 4,7-dibenzyl-1,3-bis(cyclohexylmethyl)-5,6-dihydroxy-1,3-diazepan-2-one; Human immunodeficiency virus 1 [Khedkar 2010]
- 0.000038 mM for pepstatin; Human immunodeficiency virus 1 [Waibel 2009]
- 0.00004 mM for N-[(1S,2R)-1-benzyl-2-hydroxy-3-[[(3-methoxyphenyl)sulfonyl](thiophen-2-ylmethyl)amino]propyl]-3-fluoro-2-methylbenzamide; Human immunodeficiency virus 1 [Altman 2008a]
- 0.00004046 mM for (5S)-N-[(2S,3R)-4-[[(4-aminophenyl)sulfonyl](2-methylpropyl)amino]-3-hydroxy-1-phenylbutan-2-yl]-3-(2-hydroxyphenyl)-2-oxo-1,3-oxazolidine-5-carboxamide (mutant enzyme L10I/L63P/A71V/G73S/I84V/L90M, in 0.1 M sodium acetate, 1 M sodium chloride, 1 mM EDTA, 1 mM dithiothreitol, 2% (v/v) DMSO, and 1 mg/ml bovine serum albumin, at pH 4.7 and 22°C); Human immunodeficiency virus 1 [Ali 2010]
- 0.000041 mM for Ace-T-I-Nle-r-Nle-Q-R (pH 5.0, 25°C, mutant I50V); Human immunodeficiency virus 1 [Liu 2005]
- 0.000042 mM for 3-fluoro-N-[(2S,3R)-3-hydroxy-4-[[(3-methoxyphenyl)sulfonyl](thiophen-2-ylmethyl)amino]-1-phenylbutan-2-yl]-2-methylbenzamide (wild-type protein); Human immunodeficiency virus 1 [Nalam 2010]
- 0.000049 mM for 4,7-dibenzyl-5,6-dihydroxy-1,3-bis(2-methylpropyl)-1,3-diazepan-2-one; Human immunodeficiency virus 1 [Khedkar 2010]
- 0.00005 mM for 3,4-dihydroxy-N-[(2S,3R)-3-hydroxy-4-[[(3-methoxyphenyl)sulfonyl](thiophen-2-ylmethyl)amino]-1-phenylbutan-2-yl]benzamide (wild-type protein); Human immunodeficiency virus 1 [Nalam 2010]
- 0.00005 mM for N-[(1S,2R)-1-benzyl-2-hydroxy-3-[[(3-methoxyphenyl)sulfonyl](thiophen-2-ylmethyl)amino]propyl]-3,4-dihydroxybenzamide; Human immunodeficiency virus 1 [Altman 2008a]
- 0.000051 mM for 4,7-dibenzyl-5,6-dihydroxy-1,3-bis[4-(trifluoromethyl)benzyl]-1,3-diazepan-2-one; Human immunodeficiency virus 1 [Khedkar 2010]
- 0.000052 mM for nelfinavir (pH 4.7, 37°C, recombinant V6 mutant M46I/I84V); Human immunodeficiency virus 1 [Clemente 2004]
- 0.000053 mM for (2E)-N-[(1S,2R)-1-benzyl-2-hydroxy-3-[(thiophen-2-ylmethyl)[(2,4,5-trifluorophenyl)sulfonyl]amino]propyl]-4,4,4-trifluoro-3-methylbut-2-enamide; Human immunodeficiency virus 1 [Altman 2008a]
- 0.000053 mM for (2Z)-4,4,4-trifluoro-N-[(2S,3R)-3-hydroxy-1-phenyl-4-[(thiophen-2-ylmethyl)[(2,4,5-trifluorophenyl)sulfonyl]amino]butan-2-yl]-3-methylbut-2-enamide (wild-type protein); Human immunodeficiency virus 1 [Nalam 2010]
- 0.000056 mM for nelfinavir (mutant V82F/I84V); Human immunodeficiency virus 1 [Mosebi 2008]
- 0.000058 mM for N-[(2S,3R)-4-[(cyclopropylmethyl)(furan-2-ylsulfonyl)amino]-3-hydroxy-1-phenylbutan-2-yl]-N'-methylbutanediamide (wild-type protein); Human immunodeficiency virus 1 [Nalam 2010]
- 0.00006 mM for 4,7-dibenzyl-1,3-bis[2-(ethenyloxy)ethyl]-5,6-dihydroxy-1,3-diazepan-2-one; Human immunodeficiency virus 1 [Khedkar 2010]
- 0.00006 mM for U-81749E (pH 5.5, 30°C, wild-type enzyme); Human immunodeficiency virus 1 [Mildner 1994]
- 0.000062 mM for indinavir (pH 4.7, 37°C, recombinant V6 mutant M46I/I84V); Human immunodeficiency virus 1 [Clemente 2004]
- 0.0000624 mM for ritonavir (pH 4.7, 37°C, recombinant V6 mutant M46I/I54V/I84V); Human immunodeficiency virus 1 [Clemente 2004]
- 0.000063 mM for N-[(2S,3R)-4-[(cyclopropylmethyl)[(3-methoxyphenyl)sulfonyl]amino]-3-hydroxy-1-phenylbutan-2-yl]-N'-methylbutanediamide (D30N/L63P/N88D mutant protein); Human immunodeficiency virus 1 [Nalam 2010]
- 0.000066 mM for 3,4-dihydroxy-N-[(2S,3R)-3-hydroxy-4-[[(3-methoxyphenyl)sulfonyl](thiophen-2-ylmethyl)amino]-1-phenylbutan-2-yl]benzamide (D30N/L63P/N88D mutant protein); Human immunodeficiency virus 1 [Nalam 2010]
- 0.00006734 mM for (5S)-N-[(2S,3R)-3-hydroxy-4-[[(4-methoxyphenyl)sulfonyl](2-methylpropyl)amino]-1-phenylbutan-2-yl]-3-(2-hydroxyphenyl)-2-oxo-1,3-oxazolidine-5-carboxamide (mutant enzyme L10I/L63P/A71V/G73S/I84V/L90M, in 0.1 M sodium acetate, 1 M sodium chloride, 1 mM EDTA, 1 mM dithiothreitol, 2% (v/v) DMSO, and 1 mg/ml bovine serum albumin, at pH 4.7 and 22°C); Human immunodeficiency virus 1 [Ali 2010]
- 0.000069 mM for indinavir (pH 4.7, 37°C, recombinant V6 wild-type enzyme); Human immunodeficiency virus 1 [Clemente 2004]
- 0.00007 mM for 4,4'-[(3S,4S)-pyrrolidine-3,4-diylbis[[4-(trifluoromethyl)benzyl]sulfamoyl]]dibenzamide (wild-type, pH 5.5); Human immunodeficiency virus 1 [Boettcher 2008]

References:
[Ringe 1994] Ringe, D. X-ray structures of retroviral proteases and their inhibitor-bound complexes (1994), Methods Enzymol., 241, 157-177.
[Mildner 1994] Mildner, A.M.; Rothrock, D.J.; Leone, J.W.; Bannow, C.A.; Lull, J.M.; Reardon, I.M.; Sarcich, J.L.; Howe, W.J.; Tomich, C.S.C.; Smith, C.W.; Heinrikson, R.L.; Tomasselli, A.G. The HIV-1 protease as enzyme and substrate: mutagenesis of autolysis sites and generation of a stable mutant with retained kinetic properties (1994), Biochemistry, 33, 9405-9413.
[Swairjo 1998] Swairjo, M.A.; Towler, E.M.; Debouck, C.; Abdel-Meguid, S.S. Structural role of the 30's loop in determining the ligand specificity of the human immunodeficiency virus Protease (1998), Biochemistry, 37, 10928-10936.
[Clemente 2004] Clemente, J.C.; Moose, R.E.; Hemrajani, R.; Whitford, L.R.; Govindasamy, L.; Reutzel, R.; McKenna, R.; Agbandje-McKenna, M.; Goodenow, M.M.; Dunn, B.M. Comparing the accumulation of active- and nonactive-site mutations in the HIV-1 protease (2004), Biochemistry, 43, 12141-12151.
[Tie 2005] Tie, Y.; Boross, P.I.; Wang, Y.F.; Gaddis, L.; Liu, F.; Chen, X.; Tozser, J.; Harrison, R.W.; Weber, I.T. Molecular basis for substrate recognition and drug resistance from 1.1 to 1.6 angstroms resolution crystal structures of HIV-1 protease mutants with substrate analogs (2005), FEBS J., 272, 5265-5277.
[Dunn 2004] Dunn, B.M. Human immunodeficiency virus 2 retropepsin (2004), Handbook of Proteolytic Enzymes (Barrett, A. J. ; Rowlings, N. D. ; Woessner, J. F. , eds. ), 1, 154-157.
[Skalova 2006] Skalova, T.; Dohnalek, J.; Duskova, J.; Petrokova, H.; Hradilek, M.; Soucek, M.; Konvalinka, J.; Hasek, J. HIV-1 protease mutations and inhibitor modifications monitored on a series of complexes. Structural basis for the effect of the A71V mutation on the active site (2006), J. Med. Chem., 49, 5777-5784.
[Liu 2005] Liu, F.; Boross, P.I.; Wang, Y.F.; Tozser, J.; Louis, J.M.; Harrison, R.W.; Weber, I.T. Kinetic, stability, and structural changes in high-resolution crystal structures of HIV-1 protease with drug-resistant mutations L24I, I50V, and G73S (2005), J. Mol. Biol., 354, 789-800.
[Altman 2008a] Altman, M.D.; Ali, A.; Kumar Reddy, G.S.; Nalam, M.N.; Anjum, S.G.; Cao, H.; Chellappan, S.; Kairys, V.; Fernandes, M.X.; Gilson, M.K.; Schiffer, C.A.; Rana, T.M.; Tidor, B. HIV-1 protease inhibitors from inverse design in the substrate envelope exhibit subnanomolar binding to drug-resistant variants (2008), J. Am. Chem. Soc., 130, 6099-6113.
[Gohda 2006] Gohda, K. A quantitative structure-activity relationship study for structurally diverse HIV-1 protease inhibitors: Contribution of conformational flexibility to inhibitory activity (2006), J. Enzyme Inhib. Med. Chem., 21, 609-615.
[Clemente 2008] Clemente, J.C.; Robbins, A.; Grana, P.; Paleo, M.R.; Correa, J.F.; Villaverde, M.C.; Sardina, F.J.; Govindasamy, L.; Agbandje-McKenna, M.; McKenna, R.; Dunn, B.M.; Sussman, F. Design, synthesis, evaluation, and crystallographic-based structural studies of HIV-1 protease inhibitors with reduced response to the V82A mutation (2008), J. Med. Chem., 51, 852-860.
[Liu 2008] Liu, F.; Kovalevsky, A.Y.; Tie, Y.; Ghosh, A.K.; Harrison, R.W.; Weber, I.T. Effect of flap mutations on structure of HIV-1 protease and inhibition by saquinavir and darunavir (2008), J. Mol. Biol., 381, 102-115.
[Boettcher 2008] Boettcher, J.; Blum, A.; Heine, A.; Diederich, W.E.; Klebe, G. Structural and kinetic analysis of pyrrolidine-based inhibitors of the drug-resistant Ile84Val mutant of HIV-1 protease (2008), J. Mol. Biol., 383, 347-357.
[Mosebi 2008] Mosebi, S.; Morris, L.; Dirr, H.W.; Sayed, Y. Active-site mutations in the South african human immunodeficiency virus type 1 subtype C protease have a significant impact on clinical inhibitor binding: kinetic and thermodynamic study (2008), J. Virol., 82, 11476-11479.
[Blackburn 2009] Blackburn, M.E.; Veloro, A.M.; Fanucci, G.E. Monitoring inhibitor-induced conformational population shifts in HIV-1 protease by pulsed EPR spectroscopy (2009), Biochemistry, 48, 8765-8767.
[Waibel 2009] Waibel, M.; Pitrat, D.; Hasserodt, J. On the inhibition of HIV-1 protease by hydrazino-ureas displaying the N-->C=O interaction (2009), Bioorg. Med. Chem., 17, 3671-3679.
[Mahalingam 2010] Mahalingam, A.K.; Axelsson, L.; Ekegren, J.K.; Wannberg, J.; Kihlstroem, J.; Unge, T.; Wallberg, H.; Samuelsson, B.; Larhed, M.; Hallberg, A. HIV-1 protease inhibitors with a transition-state mimic comprising a tertiary alcohol: improved antiviral activity in cells (2010), J. Med. Chem., 53, 607-615.
[Khedkar 2010] Khedkar, V.M.; Ambre, P.K.; Verma, J.; Shaikh, M.S.; Pissurlenkar, R.R.; Coutinho, E.C. Molecular docking and 3D-QSAR studies of HIV-1 protease inhibitors (2010), J. Mol. Model., 16, 1251-1268.
[Nalam 2010] Nalam, M.N.; Ali, A.; Altman, M.D.; Reddy, G.S.; Chellappan, S.; Kairys, V.; Ozen, A.; Cao, H.; Gilson, M.K.; Tidor, B.; Rana, T.M.; Schiffer, C.A. Evaluating the substrate-envelope hypothesis: structural analysis of novel HIV-1 protease inhibitors designed to be robust against drug resistance (2010), J. Virol., 84, 5368-5378.
[Vathipadiekal 2010] Vathipadiekal, V.; Umasankar, P.K.; Patole, M.S.; Rao, M. Molecular cloning, over expression, and activity studies of a peptidic HIV-1 protease inhibitor: designed synthetic gene to functional recombinant peptide (2010), Peptides, 31, 16-21.
[Ali 2010] Ali, A.; Reddy, G.S.; Nalam, M.N.; Anjum, S.G.; Cao, H.; Schiffer, C.A.; Rana, T.M. Structure-based design, synthesis, and structure-activity relationship studies of HIV-1 protease inhibitors incorporating phenyloxazolidinones (2010), J. Med. Chem., 53, 7699-7708.
[Ghosh 2011] Ghosh, A.K.; Chapsal, B.D.; Baldridge, A.; Steffey, M.P.; Walters, D.E.; Koh, Y.; Amano, M.; Mitsuya, H. Design and synthesis of potent HIV-1 protease inhibitors incorporating hexahydrofuropyranol-derived high affinity P2 ligands: structure-activity studies and biological evaluation (2011), J. Med. Chem., 54, 622-634.
[Ganguly 2011] Ganguly, A.K.; Alluri, S.S.; Caroccia, D.; Biswas, D.; Wang, C.H.; Kang, E.; Zhang, Y.; McPhail, A.T.; Carroll, S.S.; Burlein, C.; Munshi, V.; Orth, P.; Strickland, C. Design, synthesis, and X-ray crystallographic analysis of a novel class of HIV-1 protease inhibitors (2011), J. Med. Chem., 54, 7176-7183.
[Agniswamy 2019] Agniswamy, J.; Kneller, D.W.; Brothers, R.; Wang, Y.F.; Harrison, R.W.; Weber, I.T. Highly drug-resistant HIV-1 protease mutant PRS17 shows enhanced binding to substrate analogues (2019), ACS Omega, 4, 8707-8719 .
[Gerlits 2017] Gerlits, O.; Keen, D.A.; Blakeley, M.P.; Louis, J.M.; Weber, I.T.; Kovalevsky, A. Room temperature neutron crystallography of drug resistant HIV-1 protease uncovers limitations of X-ray structural analysis at 100 K (2017), J. Med. Chem., 60, 2018-2025 .